Cerebral Autoregulation in Subarachnoid Hemorrhage
Cerebral Autoregulation in Subarachnoid Hemorrhage. Darcy Lidington, et al. Front Neurol. 2021;12:688362. PMC8342764, F3

Molecular mechanisms augmenting microvascular constriction in subarachnoid hemorrhage and potential interventions. A mechanosensitive complex initiates myogenic vasoconstriction via membrane potential depolarization: this leads to calcium entry via opening of voltage-gated calcium channels; voltage gated potassium channels also open, leading to hyperpolarizing potassium efflux that limits the extent of depolarization (negative feedback). Intracellular calcium activates calmodulin (CAM), myosin light chain kinase (MLCK) and the contraction apparatus. In addition, calcium entry and depolarization lead to the activation of sphingosine kinase 1 (Sphk1), which synthesizes and releases sphingosine-1-phosphate (S1P) into the extracellular compartment. Extracellular S1P activates the S1P2 receptor subtype (S1P2R), thereby activating the Rho-associated protein kinase (ROCK) signaling pathway. ROCK signaling inhibits myosin light chain phosphatase (MLCP), which enhances MLCK's activation of the contractile apparatus. Extracellular S1P is sequestered from S1P2R by the cystic fibrosis transmembrane conductance regulator (CFTR), which transports S1P across the plasma membrane for degradation. In subarachnoid hemorrhage (SAH), potassium channels are down-regulated, leading to enhanced depolarization through disinhibition. SAH also stimulates inflammatory tumor necrosis factor signaling, which down-regulates CFTR expression and enhances the activation of Sphk1. This increases pro-constrictive S1P / S1P2R / ROCK signaling, which enhances constriction via the inhibition of MLCP. Therapeutics targeting these pathological processes include: (i) intra-arterially-delivered nimodipine (calcium channel blocker; limits calcium entry), (ii) retigabine (potassium channel activator; reduces depolarization), (iii) etanercept (inhibits TNF signaling; reduces S1P synthesis and increases S1P degradation), (iv) lumacaftor (increases CFTR expression; increases S1P degradation), (v) fingolimod (stimulates S1P receptor internalization; inhibits ROCK activation), and (vi) fasudil (ROCK inhibitor; limits inhibition of MLCP).

Text mining of the figure suggests these Homo sapiens genes: TNF, SPHK1, CFTR
Text mining of the figure suggests these Mus musculus genes: Tnf, Sphk1, Cftr
